# Antibiotic JI-20B <=> Gentamicin C2
KEGG reaction R11304

## Equation
Antibiotic JI-20B <=> Gentamicin C2

## Compounds
  Gentamicin C2 (C02033, C20H41N5O7)
  Antibiotic JI-20B (C17705, C20H41N5O9)

## Substrate-product pairs
  Gentamicin C2 / Antibiotic JI-20B (RC03411)

## Pathways
  Neomycin, kanamycin and gentamicin biosynthesis (map00524)
  Biosynthesis of secondary metabolites (map01110)

## Orthologs
  aminoglycoside phosphotransferase (genP, gntI, K20598)

## Comment
  incomplete reaction
  3'-phosphorylation + 3',4'-bisdehydroxylation
